MNXR163962: jasmonoyl-L-amino acid 12-hydroxylase

Reaction: a jasmonyl-L-amino acid + a reduced flavin + O2 = an oxidized flavin + a 12-hydroxyjasmonyl-L-alpha-amino acid + H2O
Not balanced or not checked.
Compounds:
- a jasmonyl-L-amino acid (MNXM491475; chebi:136183), C14H19NO4*, charge -1, SMILES [*][C@H](NC(=O)CC1CCC(=O)C1C/C=C\CC)C(=O)[O-]
- a reduced flavin (MNXM728238; chebi:62787), C12H11N4O2*, charge 0, SMILES [*]N1C2=CC(C)=C(C)C=C2NC2=C1NC(=O)NC2=O
- O2 (MNXM735438; chebi:15379), O2, charge 0, SMILES O=O
- an oxidized flavin (MNXM729100; chebi:60531), C12H8N4O2*, charge -1, SMILES [*]N1C2=CC(C)=C(C)C=C2N=C2C(=O)[N-]C(=O)N=C21
- a 12-hydroxyjasmonyl-L-alpha-amino acid (MNXM742188; chebi:138374), C14H19NO5*, charge -1, SMILES [*][C@H](NC(=O)CC1CCC(=O)C1C/C=C\CCO)C(=O)[O-]
- H2O (WATER; mnx:WATER), H2O, charge 0, SMILES [H]O[H]
EC numbers: 1.14.14.48 (jasmonoyl-L-amino acid 12-hydroxylase)

The same reaction in each source database:
- MetaCyc RXN-18489: a jasmonoyl-L-amino acid + a reduced [NADPH-hemoprotein reductase] + dioxygen => a 12-hydroxyjasmonoyl-L-amino acid + an oxidized [NADPH-hemoprotein reductase] + H2O
